Efnb3
Organism: Rattus norvegicus

Receptors in cell-cell communication lists:
1. Epha4: listed by ConnectomeDB2025; PMID 12383247, 12649481, 22568954
2. Ephb1 (Ephrin type-B receptor 1): listed by ConnectomeDB2025; inferred from the human pair; PMID 22568954, 25100946
3. Ephb2: listed by ConnectomeDB2025; inferred from the human pair; PMID 20410461, 22568954
4. Ephb3: listed by ConnectomeDB2025; inferred from the human pair; PMID 22568954, 9484836
5. Ephb4: listed by ConnectomeDB2025; inferred from the human pair; PMID 22568954, 8755474
6. Ephb6 (Ephrin type-B receptor 6): listed by ConnectomeDB2025; inferred from the human pair; PMID 22568954